Relations of Homo sapiens 2-hydroxyestrone in Recon X, through Pathway Commons
These relations were computed from reaction records, so a cited paper may support only one of the underlying steps.

2-hydroxyestrone is produced from 2-Hydroxy-3-methoxyestrone [PMID 9380738, 11559542]; 2-methoxyestrone [PMID 9380738, 11559542]; S-adenosyl-L-homocysteine [PMID 9380738, 11559542]; estrone [PMID 1449532, 9380738].
2-hydroxyestrone is used to produce 2-Hydroxy-3-methoxyestrone [PMID 9380738, 11559542]; 2-methoxyestrone [PMID 9380738, 11559542]; S-adenosyl-L-homocysteine [PMID 9380738, 11559542].
2-hydroxyestrone reacts with S-adenosyl-L-methionine [PMID 9380738, 11559542].